MNXR106546: L-malyl-CoA glyoxylate-lyase (acetyl-CoA-forming)

Reaction: acetyl-CoA + glyoxylate = (S)-malyl-CoA
Mass and charge balanced.
Compounds:
- acetyl-CoA (MNXM1104266; chebi:57288), C23H34N7O17P3S, charge -4, SMILES CC(=O)SCCNC(=O)CCNC(=O)[C@H](O)C(C)(C)COP(=O)([O-])OP(=O)([O-])OC[C@H]1O[C@@H](N2C=NC3=C2N=CN=C3N)[C@H](O)[C@@H]1OP(=O)([O-])[O-]
- glyoxylate (MNXM69; chebi:36655), C2HO3, charge -1, SMILES O=CC(=O)[O-]
- (S)-malyl-CoA (MNXM730062; chebi:57317), C25H35N7O20P3S, charge -5, SMILES CC(C)(COP(=O)([O-])OP(=O)([O-])OC[C@H]1O[C@@H](N2C=NC3=C2N=CN=C3N)[C@H](O)[C@@H]1OP(=O)([O-])[O-])[C@@H](O)C(=O)NCCC(=O)NCCSC(=O)C[C@H](O)C(=O)[O-]
EC numbers: 4.1.3.24 (malyl-CoA lyase)

The same reaction in each source database:
- KEGG R00473 (L-malyl-CoA glyoxylate-lyase (acetyl-CoA-forming)): L-Malyl-CoA <=> Acetyl-CoA + Glyoxylate
- MetaCyc MALYL-COA-LYASE-RXN: (S)-malyl-CoA <=> glyoxylate + acetyl-CoA
- Rhea 16629: (S)-malyl-CoA = glyoxylate + acetyl-CoA
- SABIO-RK 905: L-Malyl-CoA = Acetyl-CoA + Glyoxylate
- ModelSEED rxn00331 ((3S)-3-carboxy-3-hydroxypropanoyl-CoA glyoxylate-lyase (acetyl-CoA-forming); (3S)-3-Carboxy-3-hydroxypropanoyl-CoA glyoxylate-lyase; (3S)-3-carboxy-3-hydroxypropanoyl-CoA glyoxylate-lyase; L-malyl-CoA glyoxylate-lyase (acetyl-CoA-forming); Malyl-CoA lyase; R00473; malyl-CoA lyase; malyl-coenzyme A lyase): Malyl-CoA = Acetyl-CoA + Glyoxalate
- VMH MCAL: Malyl-CoA (iSO783) => h + glyoxylate + Acetyl-CoA
